AMP biosynthesis via salvage pathway in Hydrogenovibrio crunogenus (strain DSM 25203 / XCL-2) (Thiomicrospira crunogena)

Class: Purine metabolism

Sub-pathway: AMP from ADP
Step 1 of 1: Adenylate kinase, gene adk (Tcr_2058), UniProt Q31DX5, EC 2.7.4.3
  AMP + ATP = 2 ADP [RHEA:12973]
  Location: Cytoplasm
  Evidence for the pathway: by sequence model

Sub-pathway: AMP from adenine
Step 1 of 1: Adenine phosphoribosyltransferase, gene apt (Tcr_0108), UniProt Q31JG9, EC 2.4.2.7
  AMP + diphosphate = 5-phospho-alpha-D-ribose 1-diphosphate + adenine [RHEA:16609]
  Location: Cytoplasm
  Function: Catalyzes a salvage reaction resulting in the formation of AMP, that is energically less costly than de novo synthesis.
  Evidence for the pathway: by sequence model
